A biosynthetic gene cluster
Organism:  Streptomyces sp. NRRL S-1521 (NCBI taxon 1609100)
Biosynthetic class: NRPS
Locus: NZ_LLZK01000000, positions 34388-36439. Evidence linking the locus to the compound: Heterologous expression [doi:10.1021/acs.jnatprod.2c00787]
Annotation: completeness complete, quality questionable, entry retired (validation failed).

References: doi:10.1021/acs.jnatprod.2c00787

This cluster makes guanitrypmycin D1 (MIBiG BGC0003031).

Compounds
- guanitrypmycin D1: C25H22N8O4, 498.1764 Da; class Tryptophan-derived, Tyrosine-derived, Diketopiperazine; SMILES O=C([C@H](CC1=C(C2=NC3=C(N=C(N)NC3=O)N2)NC4=CC=CC=C14)N5)N[C@@H](CC6=CC=C(O)C=C6)C5=O; structure evidence: NMR [doi:10.1021/acs.jnatprod.2c00787]; Mass spectrometry [doi:10.1021/acs.jnatprod.2c00787]